Vitamin A metabolism in Acinetobacter baumannii AB0057
Subsystem of Curated model of A. baumannii AB0057 (BioModels MODEL2406250011), a genome-scale metabolic model of Acinetobacter baumannii AB0057. It holds 2 reactions and 5 genes.

- NAD+ + All-trans-Retinol ⇌ H+ + NADH + All-trans-Retinal in the cytoplasm. Retinol dehydrogenase (all-trans) (EC 1.1.1.1, 1.1.1.105), encoded by g.1744.peg.2509 or g.1744.peg.3041 or g.1744.peg.1190 or g.1744.peg.1900.
- H2O + NAD+ + All-trans-Retinal → 2 H+ + NADH + all-trans-retinoate in the cytoplasm. Retinal dehydrogenase (EC 1.2.1.36), encoded by g.1744.peg.1027.